Clcn3 (MGI:MGI:103555)
Organism: Mus musculus
Type: Gene Ontology causal activity model

Annotated activities:
- Clcn3 acts causally upstream of or within adult locomotory behavior [mutant phenotype: PMID 11182090]
- Clcn3 acts causally upstream of or within photoreceptor cell maintenance (occurs in retina) [mutant phenotype: PMID 11182090]
- Clcn3 acts causally upstream of or within positive regulation of reactive oxygen species biosynthetic process (occurs in granulocyte) [mutant phenotype: PMID 16522634]
- Clcn3 acts causally upstream of or within phagocytosis, engulfment (occurs in granulocyte) [mutant phenotype: PMID 16522634]
- Clcn3 acts causally upstream of or within synaptic transmission, GABAergic [mutant phenotype: PMID 21378974]
- Clcn3 acts causally upstream of or within neuron cellular homeostasis (occurs in hippocampus; occurs in pyramidal neuron) [mutant phenotype: PMID 11182090]
- Clcn3 acts causally upstream of or within synaptic vesicle lumen acidification [mutant phenotype: PMID 21378974]
- Clcn3 acts causally upstream of or within synaptic transmission, glutamatergic (occurs in pyramidal neuron; occurs in hippocampus) [mutant phenotype: PMID 11182090]
- Clcn3 has not volume-sensitive chloride channel activity; occurs in pancreatic acinar cell [mutant phenotype: PMID 11182090]
- Clcn3 has not volume-sensitive chloride channel activity; occurs in hepatocyte [mutant phenotype: PMID 11182090]
Other statements:
- Clcn3 (located in axon terminus (part of hippocampus; part of hippocampal neuron)) [direct assay: PMID 15073168]
- Clcn3 (located in endosome (part of liver)) [direct assay: PMID 11182090]
- Clcn3 (located in inhibitory synapse) [sequence orthology: PMID 21378974]
- Clcn3 (located in synaptic vesicle (part of brain)) [direct assay: PMID 15073168]
- Clcn3 (located in synaptic vesicle) [sequence orthology: PMID 21378974]